Taf7l (MGI:MGI:1921719)
GO-CAM causal activity model. Organism: Mus musculus.

Annotated activities:
- Taf7l acts causally upstream of or within spermatid development [mutant phenotype: PMID 17242199]
- Taf7l acts causally upstream of or within flagellated sperm motility [mutant phenotype: PMID 17242199]
- Taf7l has protein binding; input Tbp; occurs in spermatocyte [physical interaction: PMID 12665565]
- Taf7l has protein binding; input Taf1; occurs in spermatocyte [physical interaction: PMID 12665565]
- Taf7l has protein binding; input Tbp [physical interaction: PMID 17242199]
Other statements:
- Taf7l (located in cytoplasm (part of spermatocyte)) [direct assay: PMID 12665565]
- Taf7l (located in cytoplasm (part of spermatogonium)) [direct assay: PMID 12665565]
- Taf7l (located in not chromocenter (part of spermatid)) [direct assay: PMID 12665565]
- Taf7l (located in nucleus (part of spermatid)) [direct assay: PMID 12665565]
- Taf7l (located in nucleus (part of spermatocyte)) [direct assay: PMID 12665565]
- Taf7l (located in nucleus) [direct assay: PMID 15927180]